Protein complexes predicted from mass spectrometry experiments, hu.MAP 3.0, confidence level 4 of 6 (1 is the highest)
Organism: Homo sapiens

Complex 09210.1: CHL1, ANK1
Complex 09211.1: POLB, XRCC1, LIG3, XPC, APTX, CHD1L, APLF, PNKP, RNF146, TDP1, PARP2
Complex 09212.1: WIPI1, DNASE2B, SUCO
Complex 09213.1: BCAT2, CCL14, DNLZ
Complex 09214.1: UNC119B, PDE8A, PDE9A, FAM13A, SPDEF, GNAT2, PRKG2, UNC119, AVPI1, DENND4C, CYS1, NPHP3, RNF34, RSPRY1, MACIR, PSKH2, LZTS2, CFAP74, SIPA1L2, PALD1, LZTS1
Complex 09215.1: LAMA3, FBXO2, PPT2
Complex 09216.1: CD3E, GP1BB, CRYGS
Complex 09217.1: A6NDJ8, TGFA, RAB34, RAB4A, RAB5A, RAB6A, GDI1, RABIF, GDI2, RAB5C, RAB7A, RAB9A, RAB13, RAB8A, RAB4B, RAB5B, RAB10, RAB14, RAB1A, RAB31, RAB32, RAB35, RAB12, RAB2B, RAB24, RAB33B, RAB6C, RAB1B, RAB22A
Complex 09218.1: MAGI3, CAVIN1, MYOF
Complex 09219.1: LDLRAP1, RBMS3, NLN
Complex 09220.1: NUP42, NUP214, NUP62, RAE1, GLE1, NUP54, NUP88, NUP58, Q9GZY0, NXF1, NXT1
Complex 09221.1: HARS2, CABP2, CABP1
Complex 09222.1: GOLGA8A, SCGB2A1, PRR4, HBM, CAPSL, PMEPA1, SNX27
Complex 09223.1: HNRNPDL, DUSP11, HNRNPH3, MATR3, HNRNPA3, HNRNPA0, HNRNPD, PUM1, ELAVL1, HNRNPUL2, PUM2, ZFR, HNRNPAB, FAM120A, RALY
Complex 09224.1: REG1A, REG1B
Complex 09225.1: DDX39A, SARNP, DDX39B, RSPO1, NCBP3, THOC7, ALYREF, THOC6, THOC2, THOC3, FYTTD1, POLDIP3, CHTOP
Complex 09226.1: DDX39A, SAP18, KIF1C, ZC3H11A, NKTR, EIF4A3, SARNP, PPIG, THOC5, DDX39B, ZC3H14, PABPN1, GPALPP1, THOC2, PNN, GPATCH8, CCDC9
Complex 09227.1: PPM1A, RNASE13
Complex 09228.1: XPOT, IPO11
Complex 09229.1: CCND1, CCND2, CCND3, CDKN1A, CCNB3
Complex 09230.1: FOXC1, INTS11, INTS3, INTS1, INTS12, INTS4, INTS2, INTS9, INTS6
Complex 09231.1: TESPA1, COL1A1, COL3A1, COL1A2, UBXN11, KLF15
Complex 09232.1: KDM5A, HDAC1, ZMYM3, GSE1, ZMYM4, MIDEAS, EMSY, CCDC71, RCOR2, GATAD1, RREB1, PHF21A, PHF21B, PWWP2A, TRERF1, PHF12, ZSCAN5A, DNTTIP1, ADNP, EHMT1, HMG20B, RCOR3, RERE, ZMYM2, SFMBT1, RCOR1, CASP8AP2
Complex 09233.1: TUBAL3, EML1, PLD2, EML2, TUBB4A, TUBB, FAS, CAD, DNAJA1, ARL2, RPS27, TUBA1B, TUBA4A, TUBB4B, CDC42EP1, TUBB3, TUBB2A, CAPS, TUBB8, EML6, NFXL1, TUBA1A, TTC5, TCP11L2, NEK9, MADD, TUBA1C, TBCD, TUBB6, TUBB2B, TUBA4B, EML4, TCP11L1, NUBP2
Complex 09234.1: PFDN6, PFDN1, TYMS, MARCHF9, KATNB1, MTFR1L, RC3H2, PFDN4
Complex 09235.1: ASGR2, ADIPOR2, MFSD8
Complex 09236.1: PLP2, ATG9B, PLD5, ENGASE, EFHD1, SLC40A1, PEMT
Complex 09237.1: PGC, MAT2A, MAT1A, SARS2, MAT2B
Complex 09238.1: CDC45, MCM3, MCM5, MCM7, GINS1, GINS4, GINS3, TIPIN, CLSPN, TIMELESS, GINS2
Complex 09239.1: TGM5, ALDH3A1, FABP5, KLK5
Complex 09240.1: OLFM2, TBX2, E2F7, OLFM1
Complex 09241.1: PEA15, RNF133, DISP1
Complex 09242.1: TLDC2, ATP6V1G1, RAPGEF3, ATP6V1G2, VDR, ATP6V1B1, ATP6V1B2, ATP6V1C1, ATP6V1E1, ATP6V1A, ATP6V1F, ATP6V1C2, NCOA7, ATP6V1E2, ATP6V1G3, ROGDI, TBC1D24, DMXL1, WDR7, ATP6V1D
Complex 09243.1: TCL1B, MAGI3, ARFGEF1
Complex 09244.1: C3AR1, VEZT
Complex 09245.1: GXYLT2, FBL, NAP1L2
Complex 09246.1: RNF214, ARHGEF4, DHDH
Complex 09247.1: PYCR1, OXA1L, TIMM50, COQ8A, GCDH, RNF5, UNC45A, AASS, AFG3L2
Complex 09248.1: ZNF749, ZNF623, PRKAR1B
Complex 09249.1: BMPR1A, ACVR2B, PLEKHH3
